Pathway figure: Multifunctional cytochrome P450 orchestrates radical cleavage and non-radical cyclization in 5-oxaindolizidine biosynthesis†
Paper: Multifunctional cytochrome P450 orchestrates radical cleavage and non-radical cyclization in 5-oxaindolizidine biosynthesis†. Kaijin Zhang, et al. Chem Sci. 2025 May 10;16(23). PMC12076214, F3
Candidate Homo sapiens genes, from OCR of the figure and alias matching: C2, SP3, SP2

Caption: (A) Two proposed mechanisms of C–C bond cleavage catalyzed by PnltC. The main node is the formation of a carboxyl group. After that, the pathway is considered to have two possible C–C bond cleavages: Path A and B. Note: in Path B, after the carboxyl proton is extracted, a cascade of free radical transfers is induced to form one carbon free radical, which then spontaneously transfers to form a carbon cation (sp3 hybridization) and then spontaneously to an iminium (sp2 hybridization). (B) DFT calculation for the oxidative C–C bond cleavage of 2 (Path A and Path B). Structural optimization was calculated by opt = GDIIS/freq/b3lyp/def2svp/empiricaldispersion = gd3bj//opt/freq/b3lyp/def2svp/empiricaldispersion = gd3bj/scf = xqc; Transition states (TSs) calculations were conducted by freq/ub3lyp/def2svp/empiricaldispersion = gd3bj/scf = xqc//freq/b3lyp/def2svp/empiricaldispersion = gd3bj scf = xqc; the energies of key species involved in different pathways at were calculated by b3lyp/def2tzvp/empiricaldispersion = gd3bj and are given in kcal mol−1. The optimized geometries of these key species along the reaction
